Organism: Homo sapiens
Source: PhosphoSitePlus regulatory sites

Modified sites with a known effect (1):
- S964 phosphorylation: SPPKRCLsYGGTSQL | function: molecular association, regulation | protein binding: 14-3-3 gamma (induced) | note: regulation of ASK1 function through the interaction | PMID 19935702

Protein: MAP3K6 (mitogen-activated protein kinase kinase kinase 6)
Protein type: EC 2.7.11.25; KINASE; Kinase, protein; Protein kinase, STE; Protein kinase, Ser/Thr (non-receptor)
UniProt: O95382
